Pathogen-induced signal transduction pathways
Pathogen-regulated genes in wheat isogenic lines differing in resistance to brown rust Puccinia triticina. Marta Dmochowska-Boguta, et al. BMC Genomics. 2015;16:742. PMC4595183, Fig. 6

Schematic representation of pathogen-induced signal transduction pathways. The indicated components of the pathway are: pathogen associated molecular pattern PAMP (pathogen-derived elicitor), pattern recognition receptors PPR, MAP kinases and protein kinases, components of calcium-dependent pathogen-induced signaling and components of oxidative burst

Possible Homo sapiens genes, matched automatically to the figure's text: MAP2K7, MAPK8, MAPK10, MAPK13, MAP2K5, MAP2K6, MAPK12, RPS6KA5, MAPK14, MAPK1, MAP2K4, MAPK11, MAP2K3, MAPK9, MAPK3
